Ligand: LEI105
Type: synthetic organic

Targets:
diacylglycerol lipase α [DAGLA] (inhibitor, inhibition; pIC50 8.5; human; PMID 26083464)
diacylglycerol lipase α [DAGLA] (inhibitor, inhibition; pIC50 7.9; human; PMID 26083464)
diacylglycerol lipase β [DAGLB] (inhibitor, inhibition; pIC50 8.1; human; PMID 26083464)